One subsystem of OptFlux repository model iOG654, a genome-scale metabolic model of Natronomonas pharaonis: 1 reaction.
The model file names no subsystems; reactions are grouped by the subsystem or pathway that their identifiers have in BiGG, VMH, KEGG or MetaCyc, so a group may be only a fragment of its pathway.

1. L-Aspartate-4-semialdehyde hydro-lyase (adding pyruvate and
   L-Aspartate 4-semialdehyde + Pyruvate <-> L-2,3-Dihydrodipicolinate + 2 H2O  (intracellular)

Subsystem: L-lysine biosynthesis I